Pathway: L-lysine biosynthesis via DAP pathway
Organism: Akkermansia muciniphila (strain ATCC BAA-835 / DSM 22959 / JCM 33894 / BCRC 81048 / CCUG 64013 / CIP 107961 / Muc)

Class: Amino-acid biosynthesis

Sub-pathway: (S)-tetrahydrodipicolinate from L-aspartate
Step 4 of 4: 4-hydroxy-tetrahydrodipicolinate reductase, gene dapB (Amuc_0257), UniProt B2UMF1, EC 1.17.1.8
  (S)-2,3,4,5-tetrahydrodipicolinate + NAD(+) + H2O = (2S,4S)-4-hydroxy-2,3,4,5-tetrahydrodipicolinate + NADH + H(+) [RHEA:35323]
  (S)-2,3,4,5-tetrahydrodipicolinate + NADP(+) + H2O = (2S,4S)-4-hydroxy-2,3,4,5-tetrahydrodipicolinate + NADPH + H(+) [RHEA:35331]
  Location: Cytoplasm
  Function: Catalyzes the conversion of 4-hydroxy-tetrahydrodipicolinate (HTPA) to tetrahydrodipicolinate.
  Evidence for the pathway: by sequence model
